gucy1a1 (ZFIN:ZDB-GENE-050417-230)
Organism: Danio rerio
Type: Gene Ontology causal activity model

Annotated activities:
- gucy1a1 acts causally upstream of or within inflammatory response to wounding [mutant phenotype: PMID 26444552]